A drug

Properties
  Source: Trichosanthes kirilowii, Trichosanthes kirilowii var. japonica, Trichosanthes bracteata, Trichosanthes
  Component: Starch, Amino acid, Trichosanic acid, Steroid, Triterpenes, Tricosane, Gamma-Aminobutyric acid

Efficacy
  Hypoglycemic

The drug described above: Trichosanthes root (JP19)
KEGG drug D06701

Classification
  Therapeutic category of drugs in Japan > 5  Crude drugs and Chinese medicine formulations > 51  Crude drugs > 510  Crude drugs > 5100  Crude drugs
  Classification of Japanese OTC drugs > Herbal preparations (not belonging to other categories) > 80 Herbal preparations (not belonging to other categories)
  Risk category of Japanese OTC drugs > Second-class OTC drugs > Crude drugs > Trichosanthes root
  Risk category of Japanese OTC drugs > Third-class OTC drugs > Crude drugs > Trichosanthes root
  Traditional Chinese Medicine in Japan > Crude drugs > Drugs for dampness > Cough suppressants and expectorants
  Crude drugs > Dicot plants: rosids > Cucurbitaceae (cucumber family)
  Drugs listed in the Japanese Pharmacopoeia > Crude drugs

Comment
  Cucurbitaceae (cucumber family) Trichosanthes root
  Major component: Trichosanic acid
  Therapeutic category: 5100
  Product: D06701<JP>

Cross-references
  PubChem: 47208352
